Organism: Cellvibrio japonicus (strain Ueda107) (Pseudomonas fluorescens subsp. cellulosa)

Member: Acyl carrier protein, gene acpP (CJA_1677), UniProt B3PEV2
  Location: Cytoplasm
  Function: Carrier of the growing fatty acid chain in fatty acid biosynthesis.
  Evidence for the pathway: by sequence model
Member: 3-hydroxydecanoyl-[acyl-carrier-protein] dehydratase, gene fabA (CJA_0750), UniProt B3PK88, EC 4.2.1.59, 5.3.3.14
  a (3R)-hydroxyacyl-[ACP] = a (2E)-enoyl-[ACP] + H2O [RHEA:13097]
  (3R)-hydroxydecanoyl-[ACP] = (2E)-decenoyl-[ACP] + H2O [RHEA:41860]
  (2E)-decenoyl-[ACP] = (3Z)-decenoyl-[ACP] [RHEA:23568]
  Location: Cytoplasm
  Evidence for the pathway: by sequence model

Pathway: fatty acid biosynthesis (lipid metabolism) in Cellvibrio japonicus (strain Ueda107) (Pseudomonas fluorescens subsp. cellulosa).
